Organisms with evidence: Desulfobulbus propionicus, Methanothrix soehngenii
Source: MetaCyc

Reactions in order:
1. β-nicotinate D-ribonucleotide + 5-methylbenzimidazole => 5-methylbenzimidazole ribotide phosphate + nicotinate + H+ (EC 2.4.2.21)
   enzyme: icotinate-nucleotide--benzimidazole phosphoribosyltransferase [Desulfobulbus propionicus], encoded by cobT (E8RG65)
2. adenosylcobinamide-GDP + 5-methylbenzimidazole ribotide phosphate => Coα-[α-(5-methylbenzimidazolyl)]-Coβ-adenosylcobamide 5'-phosphate + GMP + H+ (EC 2.7.8.26)
   enzyme: adenosylcobinamide-GDP 5-methylbenzimidazole ribotide phosphate transferase [Desulfobulbus propionicus], encoded by cobS (E8RC38)
3. Coα-[α-(5-methylbenzimidazolyl)]-Coβ-adenosylcobamide 5'-phosphate + H2O => Coα-[α-(5-methylbenzimidazolyl)]-Coβ-adenosylcobamide + phosphate (EC 3.1.3.73)
   enzyme: adenosylcobamide phosphatase [Methanosaeta concilii], encoded by cobZ (F4BUV0)

Genes (3): cobT, cobS, cobZ

The pathway described above is: 5-methylbenzimidazolyl adenosylcobamide biosynthesis from adenosylcobinamide-GDP

Identifier: PWY-7968
Pathway class: Adenosylcobamide Biosynthesis
Linked pathways: adenosylcobinamide-GDP -> adenosylcobinamide-GDP biosynthesis from cobyrinate a,c-diamide
Expected taxonomic range: Archaea; Bacteria
